Organism: Homo sapiens

Regulation collected from pathway and interaction resources:
Signalling regulators without a cited paper, each activates [this complex]: CLCF1, CNTF, CTF1, IL11, IL13, IL27, IL31, IL6, LIF, OSM [KEGG-MEDICUS]

Intercellular roles and location: cell surface, extracellular, plasma membrane transmembrane, receptor, transmembrane

Target: IL13RA1+IL13RA2+IL4R
Identifier: complex of P24394_P78552_Q14627